# LysoPL2, lysophospholipase 2 (Arabidopsis thaliana)

Lipid-related gene in the LIPID MAPS Proteome Database (LMP009978). Gene ID 841709. UniProt Q9C942.

Synonyms: F14G24.3; F14G24_3; lysophospholipase 2; LysoPL2
Alternate names: lysophospholipase 2
EC Number: 3.1.1.-
Summary: Encodes a lysophospholipase 2 (LysoPL2). Involved in tolerance to cadmium-induced oxidative stress. Binds Acyl-CoA-binding protein 2 (ACBP2).
Biophysicochemical Properties: Kinetic parameters: KM=96.5 uM for caffeoylshikimate {ECO:0000269 PubMed:20345607, ECO:0000269 PubMed:23950498}; KM=211 uM for 4-coumarylshikimate {ECO:0000269 PubMed:20345607, ECO:0000269 PubMed:23950498}; KM=6.6 uM for lysophosphatidylcholine (at pH 8.0 and 33 degrees Celsius) {ECO:0000269 PubMed:20345607, ECO:0000269 PubMed:23950498}; Vmax=9.3 pmol/sec/mg enzyme toward caffeoylshikimate {ECO:0000269 PubMed:20345607, ECO:0000269 PubMed:23950498}; Vmax=0.66 pmol/sec/mg enzyme toward 4-coumarylshikimate {ECO:0000269 PubMed:20345607, ECO:0000269 PubMed:23950498}; Vmax=0.030 umol/min/mg enzyme toward lysophosphatidylcholine (at pH 8.0 and 33 degrees Celsius) {ECO:0000269 PubMed:20345607, ECO:0000269 PubMed:23950498};
Catalytic Activity: Caffeoylshikimate + H(2)O = caffeate + shikimate. {ECO:0000269 PubMed:23950498}.
Disruption Phenotype: Reduced height and weight of senescent plants due to reduced lignin content. {ECO:0000269 PubMed:23950498}.
Function: Esterase involved in the biosynthesis of lignin. Hydrolyzes caffeoylshikimate into caffeate and shikimate. Together with 4-coumarate--CoA ligase (4CL), acts on an alternative reaction for the formation of caffeoyl-CoA and bypasses the second reaction of shikimate O-hydroxycinnamoyltransferase (HST). Accepts also 4-coumaroylshikimate as substrate, but with lower activity. According to PubMed:20345607 and PubMed:22915575, posseses monoacylglycerol O-acyltransferase, monoacylglycerol lipase and lysophospholipase activities in vitro. With the association of ACBP2, may promote the degradation of lysophosphatidylcholine and detoxify the peroxidized membrane in response to cadmium-induced oxidative stress. However these results require additional confirmation in vivo. {ECO:0000269 PubMed:20345607, ECO:0000269 PubMed:20657176, ECO:0000269 PubMed:22915575, ECO:0000269 PubMed:23950498}.
Induction: By zinc and H(2)O(2). {ECO:0000269 PubMed:20345607}.
Similarity: Belongs to the AB hydrolase superfamily. Monoacylglycerol lipase family. {ECO:0000305}.
Subcellular Location: Cell membrane {ECO:0000305 PubMed:20345607}; Peripheral membrane protein {ECO:0000305 PubMed:20345607}. Note=Colocalizes with ACBP2.
Subunit: Interacts with ACBP2. {ECO:0000269 PubMed:20345607}.
Tissue Specificity: Expressed in vasculature of roots and leaves, stems, flowers and siliques. {ECO:0000269 PubMed:20345607, ECO:0000269 PubMed:23950498}.
KEGG pathways: Phenylpropanoid biosynthesis
Reactome pathways: Acyl chain remodeling of DAG and TAG; Arachidonate production from DAG
GO function: 2-acylglycerol O-acyltransferase activity (IDA); hydrolase activity (IDA); lysophospholipase activity (IDA)
GO process: lignin biosynthetic process (IEA); response to cadmium ion (IMP); response to hydrogen peroxide (IMP); response to oxidative stress (IMP); response to zinc ion (IEP)
GO component: plasma membrane (IDA); plasmodesma (IDA)
Domains: Alpha/Beta hydrolase fold